Reaction: CO2 (MNXM13) + Reduced 2,6-Dichlorophenolindophenol (MNXM3706) + acetaldehyde (MNXM75) = pyruvate (MNXM23) + 2,6-dichloroindophenol (MNXM4271)
Not balanced or not checked.
Compounds:
- CO2 (MNXM13; chebi:16526), CO2, charge 0, SMILES O=C=O
- Reduced 2,6-Dichlorophenolindophenol (MNXM3706; chebi:179421), C12H9Cl2NO2, charge 0, SMILES OC1=CC=C(NC2=CC(Cl)=C(O)C(Cl)=C2)C=C1
- acetaldehyde (MNXM75; chebi:15343), C2H4O, charge 0, SMILES CC=O
- pyruvate (MNXM23; chebi:15361), C3H3O3, charge -1, SMILES CC(=O)C(=O)[O-]
- 2,6-dichloroindophenol (MNXM4271; chebi:945), C12H7Cl2NO2, charge 0, SMILES O=C1C(Cl)=CC(=NC2=CC=C(O)C=C2)C=C1Cl

The same reaction in each source database:
- SABIO-RK: Pyruvate + 2,6-Dichloroindophenol = CO2 + Acetaldehyde + Reduced 2,6-dichlorophenolindophenol

Names: pyruvate dehydrogenase (acetyl-transferring)
EC numbers: 1.2.4.1 (pyruvate dehydrogenase (acetyl-transferring))
Source identifiers: SABIO-RK 15291
MetaNetX MNXR194756
